graphene oxide
Mus musculus, Comparative Toxicogenomics Database, MeSH C000628730

Graphene oxide results in increased expression of mRNA:
- Adamts4, Angptl4, Arg1, Ccl11, Ccl17, Ccl19, Ccl2, Ccl24, Ccl25, Ccl27a, CCL3L3, Ccl4, Ccl6, Ccl7, Ccl9, Ccr5, Cd14, Ch25h, Cidec, Crybb3, Ctss, Cxcl10, Cxcl12, Cxcl13, Cxcl2, Cxcl3, Cxcl5, Cyp7a1, Dbp, Eif4ebp3, Fcgr2b, Fgg, Fkbp5, Fxyd4, Il11, Il16, Il18, Il1b, Il1rn, Il33, Itgb2, Lbp, Lcn2, Ldlr, Lpxn, Map3k6, Mmp14, Mmp19, Mmp3, Mmp8, Mmp9, Mt1, Mt2, Myd88, Myom3, Noct, Nrg4, Orm2, Pip5k1a, Plin4, S100a4, Saa1, Saa2, Saa3, Serpina3g, Serpina3m, Serpina3n, Slc26a4, Sult1e1, Tbk1, Timp1, Tirap, TRAM, Treh, Usp2 (PMID 33227293)
- Cxcl15, Tnf (PMID 30549182)
- Mmp2 (PMID 31504961)

Graphene oxide results in decreased expression of mRNA:
- Abca1, Abcg1, Acot1, Agxt2, Aldh1a1, Aqp8, Asgr1, Bmal1, Cabp5, Ccnd1, Ces1f, Chka, Clpx, Cnfn, Colq, Cplx2, Cr2, Cx3cl1, Cxcl11, Ddx17, Dnah6, Elovl3, Fabp5, Fmo3, Galnt15, Gbp6, Gdf15, Gsta2, H3c15, Hao2, Igsf10, Irak1bp1, Krtap17-1, Lrrc51, Mamdc2, Nr0b2, Ogn, Pcdhga9, Pdk4, Pon1, Ppbp, Prok1, Rnf186, Serf1, Sox4, Spon2, Tmem35a, Ubc (PMID 33227293)
- Timp2 (PMID 31504961)

Graphene oxide analog results in increased expression of mRNA:
- Apoa2, Apobec3, Ccl17, Ccl19, Ccl27a, Ccl5, Ccl6, Ch25h, Col4a3, Ctss, Dbp, Fcgr2b, Gadd45g, Gdap10, Il16, Il18, Il1b, Il33, Itgb2, Klf10, Lilrb4a, Meg3, Mup17, Mup18, Neat1, Ppard, Rsrp1, S100a8, Saa3, Serpina1a, Serpina1e, Serpina3g, Slc26a4, Snhg11, Tef, Timp1, Tlr1, Tlr2 (PMID 33227293)

Graphene oxide analog results in decreased expression of mRNA:
- Acta2, Bmal1, Cabp5, Cnn1, Cplx2, Creld2, Cxcl11, Dcaf12l2, Fmo3, Hspa5, Lonrf3, Loxl4, Lrfn3, Lzts3, Irag1, Mup-ps21, Myl9, mt-Nd1, Pax2, Rs1, Shc4, Slc30a7, St6galnac1, Syt10, Tpm2, Tubb2a (PMID 33227293)

Graphene oxide results in increased expression of protein:
- Becn1 (PMID 32430275)

Graphene oxide results in increased secretion of protein:
- Hmgb1 (PMID 31504961)

Graphene oxide affects the expression of mRNA:
- Ly86 (PMID 33227293)

Graphene oxide results in decreased phosphorylation of protein:
- Mtor (PMID 32430275)

Graphene oxide results in decreased expression of protein:
- Sqstm1 (PMID 32430275)

Interactions in context:
- [graphene oxide results in increased secretion of HMGB1 protein] which results in increased expression of and results in increased activity of AGER protein (PMID 31504961)
- [[graphene oxide results in increased secretion of HMGB1 protein] which results in increased expression of and results in increased activity of AGER protein] which results in increased expression of RAC1 protein (PMID 31504961)
- dorsomorphin inhibits the reaction [graphene oxide results in increased expression of BECN1 protein] (PMID 32430275)
- 2',3'-dialdehyde ATP inhibits the reaction [graphene oxide results in increased secretion of HMGB1 protein] (PMID 31504961)
- Adenosine Triphosphate promotes the reaction [graphene oxide results in increased secretion of HMGB1 protein] (PMID 31504961)
- graphene oxide results in increased localization of and results in increased secretion of HMGB1 protein (PMID 31504961)
- P2RX7 protein affects the reaction [graphene oxide results in increased secretion of HMGB1 protein] (PMID 31504961)
- dorsomorphin inhibits the reaction [graphene oxide results in decreased phosphorylation of MTOR protein] (PMID 32430275)
- dorsomorphin inhibits the reaction [graphene oxide results in decreased expression of SQSTM1 protein] (PMID 32430275)

Effects on cell and tissue processes:
- graphene oxide results in increased autophagosome assembly, in Microglia, Cell Line (PMID 32430275)
- graphene oxide results in decreased cellular metabolic process, in RAW 264.7 Cells (PMID 30549182)
- graphene oxide results in increased cellular response to amyloid-beta, in Microglia, Cell Line (PMID 32430275)
- [graphene oxide results in increased cellular response to amyloid-beta] which results in increased phagocytosis, engulfment, in Microglia, Cell Line (PMID 32430275)
- [[graphene oxide results in increased cellular response to amyloid-beta] which results in increased phagocytosis, engulfment] which results in increased import of APP protein, in Microglia, Cell Line (PMID 32430275)
- graphene oxide results in increased glutathione biosynthetic process, in RAW 264.7 Cells (PMID 30549182)
- graphene oxide results in increased lipid catabolic process, in RAW 264.7 Cells (PMID 30549182)
- graphene oxide results in increased positive regulation of actin cytoskeleton reorganization, in RAW 264.7 Cells (PMID 31504961)
- graphene oxide results in decreased positive regulation of aldosterone secretion, in Serum (PMID 34551125)
- graphene oxide results in increased positive regulation of cell migration, in RAW 264.7 Cells, A549 Cells (PMID 31504961)
- HMGB1 protein affects the reaction [graphene oxide results in increased positive regulation of cell migration], in RAW 264.7 Cells, A549 Cells (PMID 31504961)
- graphene oxide results in increased positive regulation of corticosterone secretion, in Serum (PMID 34551125)
- graphene oxide results in increased positive regulation of estrone secretion, in Serum (PMID 34551125)
- graphene oxide results in increased positive regulation of macrophage migration, in RAW 264.7 Cells (PMID 31504961)
- HMGB1 protein affects the reaction [graphene oxide results in increased positive regulation of macrophage migration], in RAW 264.7 Cells (PMID 31504961)
- graphene oxide results in decreased positive regulation of testosterone secretion, in Serum (PMID 34551125)
- dorsomorphin inhibits the reaction [graphene oxide results in increased protein lipidation], in Microglia, Cell Line (PMID 32430275)
- graphene oxide results in increased protein lipidation, in Microglia, Cell Line (PMID 32430275)
- graphene oxide affects steroid biosynthetic process, in Serum (PMID 34551125)
- graphene oxide results in increased superoxide dismutase activity, in RAW 264.7 Cells (PMID 30549182)
